SynGO synapse annotation of Cdk5r2
GO-CAM causal activity model. Organism: Mus musculus.
Rationale: Figure 2: biochemical fractions of whole adult rat brain show p39 (CDK5R2) is present synaptic subfractions S2 (crude synaptosome), P3 (Golgi, ER), LP1 (synaptic membranes). Figure 3a: "Thin mouse cerebellar sections were incubated with affinity purified p39 (CDK5R2) polyclonal antibody and viewed by transmission electron microscopy. Arrowheads point to gold particles revealing the presence of p39 near the synaptic junction." Figure 3b: "3 weeks old hippocampal cultures were stained with anti-p39 and anti-synapsin II antibodies. Partial co-localization of p39 and synapsin is observed.". Experimental description: Figure 3: "Thin mouse cerebellar sections were incubated with affinity purified p39 polyclonal antibody and viewed by transmission electron microscopy" "The rabbit polyclonal p39 [12] was raised by immunization of rabbits with an N-terminal truncation of human p39 (amino acids 111±367) fused to a 6-histidine tag and was affinity purified on a GST-p39 column. The actin rabbit polyclonal antibody (Sigma), the p35 antibody C19 (Santa Cruz), the cdk5 mouse monoclonal antibody DC17 (Kinetek Biology Corporation) and the monoclonal PSD-95 antibody (Upstate Biotechnology) were used for Western blot."

Annotated activities:
1. activity of Cdk5r2 [cell fractionation, cell-based assay, confocal microscopy, electron microscopy, immunodetection assay, qualitative western immunoblotting: PMID 10923673]
   occurs in: presynapse [PMID 10923673]

Gene products: Cdk5r2